Proposed fragmentation pathway of impurity 1
Characterization of impurities in the bulk drug lisinopril by liquid chromatography/ion trap spectrometry     . Pei-xi Zhu, et al. J Zhejiang Univ Sci B. 2008 May;9(5):385-390. PMC2367377, F6
